Text mining of the figure suggests these Homo sapiens genes: SNHG15, PLA2G4A, SNHG14, HOTAIR, IL18, NLRP3, MEG3, STAT3, TUG1, H19, KCNQ1OT1, HDAC1, SNHG4, STAT6, NOTCH1
Text mining of the figure suggests these Mus musculus genes: Snhg15, Pla2g4a, Snhg14, Hotair, Il18, Nlrp3, Meg3, Stat3, Tug1, H19, Kcnq1ot1, Hdac1, Snhg4, Stat6, Notch1

Caption: Regulation mechanism of lncRNA/miRNA axis on microglia polarization. It is very common to see that lncRNA can play a role in regulating the microglia through mediating the miRNA, like sponging the miRNA. By sponging the miR-136-5p, HOTAIR may activate M1 phenotype by upregulating AKT2 to upregulate NF-κB. Similarly, by sponging the miRNA, TUG1 may activate the microglia through NF-κB. Meg3 and sponged miR-7a-5p may together upregulate the NLRP3 to promote M1 phenotype. GAS5 may increases the expression of Notch1 protein signaling through sponging miR-146a-5p to promote M1 polarization in microglia, but this influence can be disrupted by STV-Na to convert to M2. Meanwhile, one of the crucial pathways in switching the polarization of microglia is the activation of STAT family. STAT1 and STAT3 are related to M1 phenotype, while STAT6 is related to M2 phenotype. SNHG15 may promotes STAT1 and its NF-κB expression by sponging miR-302a-3p. H19 may sponge let-7b to promote STAT3 activation, and in some cases, it might activate the M1 phenotype by increasing the HDAC1. However, H19 may also exert a promotion of M2 phenotype by sponging miR-29b-3p. Contrary to M1 phenotype, SNHG4 may promote M2 polarization in microglia and activate the STAT6 by sponging miR-449c-5p. LncRNA may downregulate the expression of miRNA. KCNQ1OT1 promotes M1 polarization in microglia by downregulating miR-873-5p to promote TRAF6 -mediated p38/MAPK pathway. SNHG14 promotes M1 phenotype by suppressing the expression of miR-145-5p on PLA2G4A. lncGm37494 promotes M2 polarization by inhibiting miR-130b-3p to promote the PPARγ pathway.
Paper: LncRNA, an Emerging Approach for Neurological Diseases Treatment by Regulating Microglia Polarization. Xiaoyu Gao, et al. Front Neurosci. 2022;16:903472. PMC9289270, F2
Pathway figure: LncRNA, an Emerging Approach for Neurological Diseases Treatment by Regulating Microglia Polarization
